MNXR191449: 3-hydroxycerotyl-[acp] dehydrase

Reaction: a (3R)-3-hydroxyhexacosanoyl-[acp domain within a fatty acid synthase] (MNXM1134728) = a (2E)-hexacos-2-enoyl-[acp domain within a fatty acid synthase] (MNXM1134880) + H2O (WATER)
Mass and charge balanced.
Compounds:
- a (3R)-3-hydroxyhexacosanoyl-[acp domain within a fatty acid synthase] (MNXM1134728; metacycM:R-3-hydroxycerotoyl-TYPE-I-FAS-ACPs), C40H75N3O10PS*2, charge -1, SMILES [*]N[C@@H](COP(=O)([O-])OCC(C)(C)[C@@H](O)C(=O)NCCC(=O)NCCSC(=O)C[C@H](O)CCCCCCCCCCCCCCCCCCCCCCC)C([*])=O
- a (2E)-hexacos-2-enoyl-[acp domain within a fatty acid synthase] (MNXM1134880; metacycM:Trans-D2-hexacos-2-enoyl-TYPE-I-FAS-ACPs), C40H73N3O9PS*2, charge -1, SMILES [*]N[C@@H](COP(=O)([O-])OCC(C)(C)[C@@H](O)C(=O)NCCC(=O)NCCSC(=O)/C=C/CCCCCCCCCCCCCCCCCCCCCCC)C([*])=O
- H2O (WATER; mnx:WATER), H2O, charge 0, SMILES [H]O[H]
EC numbers: 2.3.1.86 (fatty-acyl-CoA synthase system)

The same reaction in each source database:
- MetaCyc RXN-10061 (3-hydroxycerotyl-[acp] dehydrase): a (3R)-3-hydroxyhexacosanoyl-[acp domain within a fatty acid synthase] => a (2E)-hexacos-2-enoyl-[acp domain within a fatty acid synthase] + H2O
